MNXR104019: (R)-(homo)3-citrate hydro-lyase

Reaction: (R)-trihomocitrate = cis-(homo)3aconitate + H2O
Mass and charge balanced.
EC numbers: 4.2.1.114 (methanogen homoaconitase)

The same reaction in each source database:
- BiGG RH3CD: H2O H2O + Cis-(homo)3aconitate = (R)-(homo)3citrate
- KEGG R10395 ((R)-(homo)3-citrate hydro-lyase): (R)-(Homo)3-citrate <=> cis-(Homo)3-aconitate + H2O
- MetaCyc R216-RXN: trihomocitrate => cis-trihomoaconitate + H2O
- ModelSEED rxn10596 (R216-RXN.c; (R)-(homo)3-citrate hydro-lyase; (R)-(homo)3citrate dehydratase): (R)-(homo)3citrate = H2O + cis-(homo)3aconitate
